MNXR191340: chlorophyll(ide) b reductase

Reaction: 7(1)-hydroxychlorophyllide a (MNXM1107779) + NADP(+) (MNXM5) = chlorophyllide b (MNXM1108546) + H(+) (MNXM1) + NADPH (MNXM738702)
Mass and charge balanced.
Compounds:
- 7(1)-hydroxychlorophyllide a (MNXM1107779; chebi:83357), C35H32MgN4O6, charge -2, SMILES C=CC1=C(C)C2=CC3=[N+]4C(=C5C6=C(C(=O)[C-]5C(=O)OC)C(C)=C5C=C7C(CC)=C(CO)C8=[N+]7[Mg-2]4(N2C1=C8)N56)[C@@H](CCC(=O)[O-])[C@@H]3C
- NADP(+) (MNXM5; chebi:58349), C21H25N7O17P3, charge -3, SMILES NC(=O)C1=CC=C[N+]([C@@H]2O[C@H](COP(=O)([O-])OP(=O)([O-])OC[C@H]3O[C@@H](N4C=NC5=C4N=CN=C5N)[C@H](OP(=O)([O-])[O-])[C@@H]3O)[C@@H](O)[C@H]2O)=C1
- chlorophyllide b (MNXM1108546; chebi:83356), C35H30MgN4O6, charge -2, SMILES C=CC1=C(C)C2=CC3=[N+]4C(=C5C6=C(C(=O)[C-]5C(=O)OC)C(C)=C5C=C7C(CC)=C(C=O)C8=[N+]7[Mg-2]4(N2C1=C8)N56)[C@@H](CCC(=O)[O-])[C@@H]3C
- H(+) (MNXM1; mnx:PROTON), H, charge 1, SMILES [H+]
- NADPH (MNXM738702; chebi:57783), C21H26N7O17P3, charge -4, SMILES NC(=O)C1=CN([C@@H]2O[C@H](COP(=O)([O-])OP(=O)([O-])OC[C@H]3O[C@@H](N4C=NC5=C4N=CN=C5N)[C@H](OP(=O)([O-])[O-])[C@@H]3O)[C@@H](O)[C@H]2O)C=CC1
EC numbers: 1.1.1.294 (chlorophyll(ide) b reductase)

The same reaction in each source database:
- Rhea 24772: 7(1)-hydroxychlorophyllide a + NADP(+) = chlorophyllide b + NADPH + H(+)
